Pathway: lipoprotein biosynthesis (diacylglyceryl transfer)
Organism: Aliarcobacter butzleri (strain RM4018) (Arcobacter butzleri)

Class: Protein modification

Member: Phosphatidylglycerol--prolipoprotein diacylglyceryl transferase, gene lgt (Abu_1267), UniProt A8EUA0, EC 2.5.1.145
  L-cysteinyl-[prolipoprotein] + a 1,2-diacyl-sn-glycero-3-phospho-(1'-sn-glycerol) = an S-1,2-diacyl-sn-glyceryl-L-cysteinyl-[prolipoprotein] + sn-glycerol 1-phosphate + H(+) [RHEA:56712]
  Location: Cell inner membrane; Multi-pass membrane protein
  Evidence for the pathway: by sequence model
